Perakine (cpd21171) in ModelSEED biochemistry

formula C21H22N2O3, charge 0, mass 350.0; SMILES CC(=O)O[C@@H]1C2[C@H]3C[C@H]4C5=Nc6ccccc6[C@]51C[C@@H]2N4[C@@H](C)[C@@H]3C=O; InChIKey GDXJMOGWONJRHL-FXRWJBKJSA-N

Synonyms: (17R,20alpha,21beta)-1,2-didehydro-1-demethyl-17-(acetyloxy)-21-methyl-18-norajmalan-19-al; (6S,8S,9R,10R,11aS,12aR)-9-formyl-8-methyl-8,9,10,11,11a,12-hexahydro-6H-6,10:11,12a-dimethanoindolo[3,2-b]quinolizin-13-yl acetate; Raucaffrine; raucaffrine

KEGG C19932; MetaCyc CPDMETA-13651; ChEBI 63168

Formed in:
- NADP + Raucaffrinoline <=> NADPH + H+ + Perakine (rxn16647, EC 1.1.1.317)
- O2 + Vomilenine + 2 Reduced flavin <=> 2 H2O + 2 H+ + 2 Flavin + Perakine (rxn57433)